Organism: Mycobacterium tuberculosis (strain ATCC 25177 / H37Ra)

Member: Elongation factor P, gene efp (MRA_2562), UniProt A5U5N3
  Location: Cytoplasm
  Function: Involved in peptide bond synthesis. Stimulates efficient translation and peptide-bond synthesis on native or reconstituted 70S ribosomes in vitro. Probably functions indirectly by altering the affinity of the ribosome for aminoacyl-tRNA, thus increasing their reactivity as acceptors for peptidyl transferase.
  Evidence for the pathway: by sequence model

Pathway: polypeptide chain elongation (protein biosynthesis) in Mycobacterium tuberculosis (strain ATCC 25177 / H37Ra).
